Pathway figure: Model of PP2A > SP-1 > CREM pathway in SLE T cells
Paper: Transcriptional Activation of the cAMP-responsive Modulator Promoter in Human T Cells Is Regulated by Protein Phosphatase 2A-mediated Dephosphorylation of SP-1 and Reflects Disease Activity in Patients with Systemic Lupus Erythematosus. Yuang-Taung Juang, et al. J Biol Chem. 2011 Jan 21;286(3):1795-1801. PMC3023474, F6
